Extracellular vesicle biogenesis and secretion in donor cells as well as its interaction with and intracellular fate in recipient cells
Comprehensive landscape of extracellular vesicle-derived RNAs in cancer initiation, progression, metastasis and cancer immunology. Wei Hu, et al. Mol Cancer. 2020;19:102. PMC7273667, F1

Extracellular vesicle biogenesis and secretion in donor cells as well as its interaction with and intracellular fate in recipient cells. Microvesicles directly shed from the plasma membrane, where budding microdomains undergo phosphatidylserine translocation and remodeling of the actin cytoskeleton. By contrast, exosomes originate from endosomal pathway. Deriving from endocytosis, early sorting endosomes accumulate ILVs within the endosomal lumen and then mature into MVEs, where ESCRT components, ceramide, tetraspanins and syntenin could act in parallel or separately to recruit exosomal cargoes and generate ILVs. At this checkpoint, the MVEs can either enter into autophagy-lysosome pathway or exosomal secretion pathway. of note, amphisomes can either fuse with lysosomes or the plasm membrane. Upon secretion into extracellular space, exosomes and microvesicles can bind to the recipient cell surface via ligand-receptor or glycoprotein interactions and initiate signaling, uptake and fusion processes, contributing to transfer functional messages and cellular phenotypes. MVE (multivesicular endosome), EV (extracellular vesicle), PM (the plasma membrane), Ub (ubiquitin), ECM (extracellular matrix), ESCRT (endosomal sorting complex required for transport), SNARE (soluble N-ethylmaleimide-sensitive factor attachment protein receptor)
